MNXR186858: reaction in the MetaNetX namespace

Reaction: sphing-4-enine-phosphocholine + Fatty-Acids = Sphingomyelin + H2O
Not balanced or not checked.
Compounds:
- sphing-4-enine-phosphocholine (MNXM1104253; chebi:58906), C23H50N2O5P, charge 1, SMILES CCCCCCCCCCCCC/C=C/[C@@H](O)[C@@H]([NH3+])COP(=O)([O-])OCC[N+](C)(C)C
- Fatty-Acids (MNXM728578; seedM:cpd27058), CHO2*, charge 0, SMILES [*]C(=O)O[H]
- Sphingomyelin (MNXM1107931; seedM:cpd00431), C24H48N2O6P*, charge 0, SMILES [*]C(=O)N[C@@H](COP(=O)([O-])OCC[N+](C)(C)C)[C@H](O)/C=C/CCCCCCCCCCCCC
- H2O (WATER; mnx:WATER), H2O, charge 0, SMILES [H]O[H]

The same reaction in each source database:
- ModelSEED rxn46404: H2O + Sphingomyelin = Sphingosyl-phosphocholine + Fatty-Acids
